ModelSEED model template for microbial. Each reaction is followed by the functional roles that bring it into a model.

Chorismate <=> Isochorismate (rxn01258; conditional)
  requires: Menaquinone-specific isochorismate synthase (EC 5.4.4.2) OR Isochorismate synthase (EC 5.4.4.2) of siderophore biosynthesis OR Isochorismate synthase (EC 5.4.4.2) OR isochorismate synthase (EC 5.4.4.2)
H2O + Isochorismate => Pyruvate + 2,3-Dihydroxy-2,3-dihydrobenzoate (rxn02177; conditional)
  requires: Isochorismatase (EC 3.3.2.1) [enterobactin] siderophore OR Isochorismatase (EC 3.3.2.1)
NAD + 2,3-Dihydroxy-2,3-dihydrobenzoate => NADH + H+ + 2,3-Dihydroxybenzoate (rxn01094; conditional)
  requires: 2,3-dihydro-2,3-dihydroxybenzoate dehydrogenase (EC 1.3.1.28) [enterobactin] siderophore
Isochorismate => Pyruvate + SALC (rxn04454; conditional)
  requires: Spore photoproduct lyase (EC 4.1.99.-)

The pathway above is Biosynthesis of siderophore group nonribosomal peptides.